MNXR95641: Transport of 5-amino-1-(5-phospho-D-ribosyl)imidazole-4-carboxamide(2-)

Reaction: 5-amino-1-(5-phospho-beta-D-ribosyl)imidazole-4-carboxamide [side 1] = 5-amino-1-(5-phospho-beta-D-ribosyl)imidazole-4-carboxamide [side 2]
Mass and charge balanced. Transport between compartments.
Compounds:
- 5-amino-1-(5-phospho-beta-D-ribosyl)imidazole-4-carboxamide (MNXM1103365; chebi:58475), C9H13N4O8P, charge -2, SMILES NC(=O)C1=C(N)N([C@@H]2O[C@H](COP(=O)([O-])[O-])[C@@H](O)[C@H]2O)C=N1

The same reaction in each source database:
- BiGG AICARte (Transport of 5-amino-1-(5-phospho-D-ribosyl)imidazole-4-carboxamide(2-)): 5-Amino-1-(5-Phospho-D-ribosyl)imidazole-4-carboxamide [cytosol] = 5-Amino-1-(5-Phospho-D-ribosyl)imidazole-4-carboxamide [extracellular]
- BiGG EX_aicar_e (Exchange of 5-amino-1-(5-phospho-D-ribosyl)imidazole-4-carboxamide(2-)): 5-Amino-1-(5-Phospho-D-ribosyl)imidazole-4-carboxamide [model boundary] = 5-Amino-1-(5-Phospho-D-ribosyl)imidazole-4-carboxamide [extracellular]
- VMH AICARte: 5-Amino-1-(5-Phospho-D-ribosyl)imidazole-4-carboxamide [extracellular] => 5-Amino-1-(5-Phospho-D-ribosyl)imidazole-4-carboxamide [cytosol]
